Organism: Pseudomonas aeruginosa PAO1
Location: Secreted
General function: Involved in ATP binding
Specific function: Reutilizes the intact tripeptide L-alanyl-gamma-D- glutamyl-meso-diaminopimelate by linking it to UDP-N-acetylmuramic acid

Metabolites:
Adenosine triphosphate; ADP; Hydrogen ion; L-Ala-D-Glu-meso-A2pm; L-alanine-D-glutamate-meso-2,6-diaminoheptanedioate; L-Alanine-D-glutamate-meso-2,6-diaminoheptanedioate-D-alanine; Phosphate; UDP-N-Acetylmuraminate; UDP-N-Acetylmuramoyl-L-alanyl-D-glutamyl-meso-2,6-diaminoheptanedioate

Gene Ontology:
Function: adenyl nucleotide binding; adenyl ribonucleotide binding; ATP binding; binding; catalytic activity; ligase activity; nucleoside binding; purine nucleoside binding
Process: biosynthetic process; cellular cell wall organization; cellular component organization; cellular component organization or biogenesis; external encapsulating structure organization; metabolic process

Protein: UDP-N-acetylmuramate:L-alanyl-gamma-D-glutamyl-meso-diaminopimelate ligase (mpl, PA4020); also called Murein peptide ligase